Pathway figure: Hydrolytic enzymes tested in this study participate in sphingolipid metabolism in the lysosome as indicated by their respective gene names (blue)
Paper: Alpha galactosidase A activity in Parkinson’s disease. RN Alcalay, et al. Neurobiol Dis. ;112:85-90. PMC5811339, F1
Candidate Homo sapiens genes, from OCR of the figure and alias matching: GLB1, GLA, GALC

Caption: Hydrolytic enzymes tested in this study participate in sphingolipid metabolism in the lysosome as indicated by their respective gene names (blue). Homozygous or compound heterozygous mutations in these genes are known to cause lysosomal storage disorders (LSD, red) due to a deficiency in enzymatic activity. A validated multiplex assay for screening the activity of these enzymes was developed in Genzyme and included the four enzymes involved in the sphingolipid pathway as outlined: acid sphingomyelinase (ASM), glucocerebrosidase (GCase), acid alpha galactosidase (GLA) and galactocerebrosidase (GALC). The figure also depicts beta-galactosidase (GLB1). An additional lysosomal hydrolase acid alpha-glucosidase (GAA), deficient in Pompe disease, was included as part of the validated multiplex assay.
